ITGA10 (integrin, alpha 10)
Signalling relations curated in SPIKE. Organism: Homo sapiens.

- Member of: Integrin, alpha/beta1 (complex); Integrins, alpha (family)